Hydrogenase-2 large chain (hybC, b2994, UniProt P0ACE0); also called HYD2, Membrane-bound hydrogenase 2 large subunit, NiFe hydrogenase

Organism: Escherichia coli K-12 MG1655
EC: 1.12.99.6
Location: Cell membrane; Peripheral membrane protein
General function: Involved in nickel cation binding
Specific function: This is one of three E.coli hydrogenases synthesized in response to different physiological conditions. HYD2 is involved in hydrogen uptake

Reactions
2,4-Diamino-6-nitrotoluene <=> 2,4-Diamino-6-hydroxylaminotoluene
Hydrogen (gas) + Acceptor <=> Reduced acceptor
2 Hydrogen ion + Hydrogen (gas) + Menaquinone 8 => Menaquinol 8 + 2 Hydrogen ion

Pathways
Microbial metabolism in diverse environments (ec01120); Trinitrotoluene degradation (ec00633)

Metabolites
2-Demethylmenaquinol 8; 2-Demethylmenaquinone 8; Hydrogen (gas); Hydrogen ion; Menaquinol 8; Ubiquinol-8; Ubiquinone-8

Gene Ontology
Function: binding; catalytic activity; cation binding; ferredoxin hydrogenase activity; ion binding; metal ion binding; nickel ion binding; oxidoreductase activity; oxidoreductase activity, acting on hydrogen as donor; oxidoreductase activity, acting on hydrogen as donor, iron-sulfur protein as acceptor; transition metal ion binding
Process: metabolic process; oxidation reduction

References
PMID 9278503, PMID 16738553, PMID 8021226, PMID 9738917